Operon: csrB
Organism: Escherichia coli K-12 MG1655
Source: RegulonDB 14.5
Location: 2924156-2924524, reverse strand
Promoter sequences: the transcription start is the capital letter

Genes in order:
1. csrB (b4408): small regulatory RNA CsrB

Transcription units:
- csrB, from promoter csrBp (sigma70), start 0 from csrB, sequence ccttaaggcattgtctgtaagcgccttgtaagacttcgcgaaaaagacgattctatcttcGtcgacagggagtcagacaac; activated by UvrY-phosphorylated, IHF, DksA, ppGpp, DksA-ppGpp; ends at a mapped terminator. Strong evidence, PMID 9211896, 29468195, 32385082, 17064377, 27551019.
